# EIF1AX
Organism: Homo sapiens
Identifier: P47813
Protein name: Eukaryotic translation initiation factor 1A, X-chromosomal

Regulation collected from pathway and interaction resources:
Binding partners, no direction known: EIF3C [DIP, HPRD, SPIKE; PMID 23623729, 12514125, 16189514]; EIF5 [HPRD, Lit-BM-17, SPIKE; PMID 10982835, 16189514]; EIF5B [HINT, HPRD, SPIKE; PMID 12514125, 35732735, 12569173, 16189514]; IPO13 [HINT, HPRD, IntAct, Lit-BM-17; PMID 11447110, 21139563, 23435562]; PSMC4 [Cui2007, Wang]; RAN [HINT, Lit-BM-17, SPIKE; PMID 23435562, 16189514]

Intercellular roles and location: intracellular